Organism: Homo sapiens
Source: UniProt family, family

Members (8):
CFL1, CFL2, COTL1, DSTN, GMFB, GMFG, TWF1, TWF2

Category: Actin-binding proteins ADF